Organism: Homo sapiens
Source: HGNC, mainclass

Members (4):
SLC19A1, SLC19A2, SLC19A3, SLC19A4P

Category: Solute carrier family 19